5S-DNA-TFIIIA-TFIIIC2 subcomplex
Homo sapiens, CORUM

This complex could be complemented with TFIIIB beta, TFIIIC1 and RNA polymerase III (pol III) for transcriptional activity.

Functions: DNA binding; nucleus; regulation of DNA-templated transcription; regulation of RNA biosynthetic process
Purification: affinity chromatography technology; molecular sieving
Reference: PMID 12711686

Subunits (6):
- GTF3A (general transcription factor IIIA): Transcription factor IIIA
- GTF3C2 (general transcription factor IIIC subunit 2): General transcription factor 3C polypeptide 2
- GTF3C3 (general transcription factor IIIC subunit 3): General transcription factor 3C polypeptide 3
- GTF3C4 (general transcription factor IIIC subunit 4): General transcription factor 3C polypeptide 4
- GTF3C1 (general transcription factor IIIC subunit 1): General transcription factor 3C polypeptide 1
- GTF3C5 (general transcription factor IIIC subunit 5): General transcription factor 3C polypeptide 5
